Itpka (MGI:MGI:1333822)
Organism: Mus musculus
Type: Gene Ontology causal activity model

Annotated activities:
- Itpka acts causally upstream of or within positive regulation of dendritic spine morphogenesis [sequence orthology: GO_REF:0000008]
- Itpka acts causally upstream of or within actin cytoskeleton organization [sequence orthology: GO_REF:0000008]
- Itpka acts causally upstream of or within dendritic spine maintenance [sequence orthology: GO_REF:0000008]
- Itpka acts causally upstream of or within inositol metabolic process [mutant phenotype: PMID 10454357]
- Itpka acts causally upstream of or within regulation of synaptic plasticity [mutant phenotype: PMID 19890013]
- Itpka has small GTPase binding [sequence orthology: GO_REF:0000008]
Other statements:
- Itpka (located in dendritic spine) [sequence orthology: GO_REF:0000008]